Pathway figure: Routes of the complement system with its inhibitors currently studied in kidney transplantation
Paper: Ischemia and Reperfusion Injury in Kidney Transplantation: Relevant Mechanisms in Injury and Repair. Gertrude J. Nieuwenhuijs-Moeke, et al. J Clin Med. 2020 Jan;9(1):253. PMC7019324, F7
Text mining of the figure suggests these Homo sapiens genes: C1S, C4A, C4B, C2, CS, C5, C7, C9
Text mining of the figure suggests these Mus musculus genes: C4a, C4b, C2, C3, Cs, C7, C9

Caption: Routes of the complement system with its inhibitors currently studied in kidney transplantation. Damps released upon I/R are able to activate all three pathways via binding to C1q (classical pathway), C3 (alternative pathway) or pattern recognition receptors (PRRs) of the lectin path. All activating routes converge and lead to the formation of the complement component (C) 3 (C3) convertase (C4b2b, C3bBbP). C3 convertase cleaves and activates additional C3, creating C3a and C3b. C3b together with C4b2b forms the C5 convertase, which will cleave C5 into C5a and C5b. C5b together with C6–9 will then form the Membrane Attack Complex (MAC, C5b-9). The formed complement effectors will lead to opsonisation (C3b), chemotaxis of neutrophils and macrophages (C3a, C5a). The formed MAC inserted into the cellular membrane is associated with a proinflammatory response via noncanonical NF-ΚB signalling. C1-inhibitors (C1-INH), Cinryze® and Berinert® target complement initiation and APT070 complement amplification. Eculizumab and Tesidolumab inhibit complement activation at the level of C5.
